MNXR190812: Steroid sulfotransferase

Reaction: adenosine 3',5'-bisphosphate (MNXM1103458) + H(+) (MNXM1) + cholesterol sulfate (MNXM91512) = 3'-phosphoadenylyl sulfate (MNXM1104555) + cholesterol (MNXM726122)
Mass and charge balanced.
Compounds:
- adenosine 3',5'-bisphosphate (MNXM1103458; chebi:58343), C10H11N5O10P2, charge -4, SMILES NC1=NC=NC2=C1N=CN2[C@@H]1O[C@H](COP(=O)([O-])[O-])[C@@H](OP(=O)([O-])[O-])[C@H]1O
- H(+) (MNXM1; mnx:PROTON), H, charge 1, SMILES [H+]
- cholesterol sulfate (MNXM91512; chebi:136579), C27H45O4S, charge -1, SMILES CC(C)CCC[C@@H](C)[C@H]1CC[C@H]2[C@@H]3CC=C4C[C@@H](OS(=O)(=O)[O-])CC[C@]4(C)[C@H]3CC[C@]12C
- 3'-phosphoadenylyl sulfate (MNXM1104555; chebi:58339), C10H11N5O13P2S, charge -4, SMILES NC1=NC=NC2=C1N=CN2[C@@H]1O[C@H](COP(=O)([O-])OS(=O)(=O)[O-])[C@@H](OP(=O)([O-])[O-])[C@H]1O
- cholesterol (MNXM726122; chebi:16113), C27H46O, charge 0, SMILES CC(C)CCC[C@@H](C)[C@H]1CC[C@H]2[C@@H]3CC=C4C[C@@H](O)CC[C@]4(C)[C@H]3CC[C@]12C
EC numbers: 2.8.2.14 (bile-salt sulfotransferase); 2.8.2.15 (steroid sulfotransferase); 2.8.2.2 (alcohol sulfotransferase)

The same reaction in each source database:
- BiGG CHSTEROLSULT (Steroid sulfotransferase): H+ + Adenosine 3',5'-bisphosphate + Cholesterol sulfate = 3'-Phosphoadenylyl sulfate + Chsterol c
- KEGG R08977 (3'-phosphoadenylyl-sulfate:cholesterol sulfotransferase): Cholesterol + 3'-Phosphoadenylyl sulfate <=> Cholesterol sulfate + Adenosine 3',5'-bisphosphate
- MetaCyc RXN66-602: 3'-phosphoadenylyl-sulfate + cholesterol => adenosine 3',5'-bisphosphate + cholesterol sulfate + H+
- Rhea 52368: cholesterol + 3'-phosphoadenylyl sulfate = cholesterol sulfate + adenosine 3',5'-bisphosphate + H(+)
- ModelSEED rxn14026 (3'-phosphoadenylyl-sulfate:cholesterol sulfotransferase; R08977): 3-phosphoadenylylsulfate + Cholesterol = Adenosine 3-5-bisphosphate + H+ + Cholesterol sulfate
- VMH CHSTEROLSULT: Phosphoadenosine phosphosulfate + cholesterol => h + adenosine 3,5-bismonophosphate(4-) + cholesterol sulfate
